sartorypyrone A biosynthetic gene cluster from Aspergillus felis (MIBiG BGC0002604)

Organism: Aspergillus felis (NCBI taxon 1287682)
Biosynthetic class: PKS
Locus: LC428283.1, positions 1835-19731. Evidence linking the locus to the compound: Heterologous expression
Annotation: completeness unknown, quality questionable.

Compounds
sartorypyrone A: SMILES CC1=CC(=C(C(=O)O1)C/C=C(\C)/CC/C=C(\C)/CC[C@@H]2C(=C)CC[C@@H](C2(C)C)OC(=O)C)O; bioactivity: antibacterial at 32.0 µg/mL; database ids npatlas:NPA007035

Genes, in cluster order
sre1 (BBG67003.1; 342 aa, - strand): prenyltransferase Sre1
sre2 (BBG67004.1; 364 aa, - strand): geranylgeranyl pyrophosphate synthase Sre2. predicted role: biosynthetic; domains fung_ggpps, fung_ggpps2
sre3 (BBG67005.1; 239 aa, + strand): terpene cyclase Sre3
sre4 (BBG67006.1; 476 aa, + strand): flavin-dependent monooxygenase Sre4. predicted role: biosynthetic, additional; domains DAO
sre5 (BBG67007.1; 434 aa, + strand): acetyltransferase Sre5
sre6 (BBG67008.1; 1840 aa, - strand): polyketide synthase Sre6. predicted role: biosynthetic; domain order SAT - PKS_KS(Iterative-KS) - PKS_AT - PKS_DH - ACP - PP-binding

References: doi:10.1039/C8QO01124A, doi:10.3390/md12020822